Organism: Burkholderia thailandensis (strain ATCC 700388 / DSM 13276 / CCUG 48851 / CIP 106301 / E264)

Member: Bifunctional protein FolD, gene folD (BTH_I1861), UniProt Q2SXF8, EC 1.5.1.5, 3.5.4.9
  (6R)-5,10-methylene-5,6,7,8-tetrahydrofolate + NADP(+) = (6R)-5,10-methenyltetrahydrofolate + NADPH [RHEA:22812]
  (6R)-5,10-methenyltetrahydrofolate + H2O = (6R)-10-formyltetrahydrofolate + H(+) [RHEA:23700]
  Function: Catalyzes the oxidation of 5,10-methylenetetrahydrofolate to 5,10-methenyltetrahydrofolate and then the hydrolysis of 5,10-methenyltetrahydrofolate to 10-formyltetrahydrofolate.
  Evidence for the pathway: by sequence model
Member: Serine hydroxymethyltransferase 1, gene glyA1 (BTH_I1379), UniProt Q2SYS4, EC 2.1.2.1
  (6R)-5,10-methylene-5,6,7,8-tetrahydrofolate + glycine + H2O = (6S)-5,6,7,8-tetrahydrofolate + L-serine [RHEA:15481]
  Cofactors: pyridoxal 5'-phosphate
  Location: Cytoplasm
  Function: Catalyzes the reversible interconversion of serine and glycine with tetrahydrofolate (THF) serving as the one-carbon carrier. This reaction serves as the major source of one-carbon groups required for the biosynthesis of purines, thymidylate, methionine, and other important biomolecules. Also exhibits THF-independent aldolase activity toward beta-hydroxyamino acids, producing glycine and aldehydes, via a retro-aldol mechanism.
  Evidence for the pathway: by sequence model
Member: Serine hydroxymethyltransferase 2, gene glyA2 (BTH_II1868), UniProt Q2T437, EC 2.1.2.1
  (6R)-5,10-methylene-5,6,7,8-tetrahydrofolate + glycine + H2O = (6S)-5,6,7,8-tetrahydrofolate + L-serine [RHEA:15481]
  Cofactors: pyridoxal 5'-phosphate
  Location: Cytoplasm
  Function: Catalyzes the reversible interconversion of serine and glycine with tetrahydrofolate (THF) serving as the one-carbon carrier. This reaction serves as the major source of one-carbon groups required for the biosynthesis of purines, thymidylate, methionine, and other important biomolecules. Also exhibits THF-independent aldolase activity toward beta-hydroxyamino acids, producing glycine and aldehydes, via a retro-aldol mechanism.
  Evidence for the pathway: by sequence model

Pathway: tetrahydrofolate interconversion (one-carbon metabolism) in Burkholderia thailandensis (strain ATCC 700388 / DSM 13276 / CCUG 48851 / CIP 106301 / E264).
